Regulon: preQ1-II regulon
Species: Streptococcus agalactiae 2603V/R
Database: RegPrecise 3
Biological process: Queuosine biosynthesis
Effector: Pre-queuosine
Regulator family: RF01054
Regulog: preQ1-II - Streptococcaceae
Regulator type: RNA regulatory element
Size: 1 genes in 1 operons
Method: comparative genomics reconstruction; positions are relative to the first gene's start codon

Regulated operons:
Operon queT
  Element: GTGATATACTTAGTA... at -110 (score 87.4)
  queT (SAG0849): Substrate-specific component QueT (COG4708) of predicted queuosine-regulated ECF transporter
